Reactions and enzymes of one metabolic pathway
1. S-adenosyl-L-methionine + isoeugenol = S-adenosyl-L-homocysteine + isomethyleugenol
   enzyme: (iso)eugenol O-methyltransferase (EC 2.1.1.146); trans-anol O-methyltransferase (EC 2.1.1.279)
   note: natural substrates
   ids: KEGG R07240; MetaCyc 2.1.1.146-RXN; SABIO-RK 9049; BRENDA BR43877
2. S-adenosyl-L-methionine + eugenol = S-adenosyl-L-homocysteine + methyleugenol
   enzyme: (iso)eugenol O-methyltransferase (EC 2.1.1.146)
   note: natural substrates
   ids: MetaCyc RXN-6741; SABIO-RK 14974; BRENDA BS319612
3. S-adenosyl-L-methionine + chavicol = S-adenosyl-L-homocysteine + estragol
   enzyme: (iso)eugenol O-methyltransferase (EC 2.1.1.146)
   note: natural substrates
   ids: MetaCyc RXN-6742; SABIO-RK 14975; BRENDA BS319614
4. S-adenosyl-L-methionine + cinnamic acid = S-adenosyl-L-homocysteine + methyl cinnamate
   enzyme: salicylate 1-O-methyltransferase (EC 2.1.1.274) [Arabidopsis thaliana BSMT1]; no enzyme assigned
   note: natural substrates
   ids: MetaCyc RXN-6721; BRENDA BS424043
Gene names in square brackets are Swiss-Prot proteins with that EC number.

Pathway: volatile cinnamoic ester biosynthesis (MetaCyc pathway; reactions matched in BKMS-react)